Signaling by NOTCH1 HD Domain Mutants in Cancer

Organism: Homo sapiens
Source: Reactome R-HSA-2691230

Parent pathway: Signaling by NOTCH1 in Cancer
Contains the pathways:
- Constitutive Signaling by NOTCH1 HD Domain Mutants

NOTCH1 heterodimerization domain mutations are frequently found in T-cell acute lymphoblastic leukemia (T-ALL) (Weng et al. 2004) and result in constitutive activity of NOTCH1 mutants (Malecki et al. 2006).
References, PMID: 15472075, 16738328

Participating genes (sub-pathways included) (15): ADAM10, ADAM17, DLL1, DLL4, JAG1, JAG2, MIB1, MIB2, NEURL1, NEURL1B, NOTCH1, RPS27A, UBA52, UBB, UBC